glucosinolate activation

Organisms with evidence: Arabidopsis thaliana, Arabidopsis thaliana, Crambe hispanica, Raphanus sativus
Source: PlantCyc 17.0

Reaction steps:
1. an alkenyl-glucosinolate + H2O => an N-(sulfonatooxy)alkenimidothioic acid with a terminal double bond + D-glucopyranose (EC 3.2.1.147; RXN-18216)
   no enzyme is linked to this step in the database
2. an N-(sulfonatooxy)alkenimidothioic acid with a terminal double bond => an epithionitrile + sulfate + H+ (EC 4.8.1.6; RXN-8137)
   enzyme: epithiospecifier protein [Arabidopsis thaliana], encoded by ESP; activated by L-dithiothreitol, 2-sulfanylethan-1-ol; inhibited by desferrioxamine B, EDTA, phosphate
   enzyme: epithiospecifier protein [Arabidopsis thaliana], encoded by AT1G54040; evidence: PMID 11752388, 15845404. Note: An ESP cDNA from Arabidopsis thaliana, ecotype Columbia, was heterologously expressed in E. coli. The un-purified protein was then assayed in the presence of myrosinase. The Arabidopsis ESP catalyzes the conversion of alkenylglucosinolates to epithionitriles, whereas nonalkenylglucosinolates were converted to simple nitriles. The enzyme activity is not dependent on Fe2+, although Fe2+ can increase nitrile formation. Without Fe2+, the formation of epithionitriles was 75% of the maximum. 37% enzyme activity was retained in the presence of 1 mM EDTA. In another report, the recombinant ESP is ferrous ion dependent. The discrepancy of the observations is not clear. Ectopic expression of this cDNA in Col-5 background significantly changed the profile of glucosinolate hydrolysis products in this ecotype. The wild type Col-5 produces mostly isothiocynates, whereas the transformed plants produce significant amounts of nitriles. The ESP allele in ecotype Col, although has identical coding sequences as the functional Landsberg erecta allele, is naturally non-expressed in the Columbia background due to a deletion in the promotor region.
3. an aliphatic glucosinolate + H2O => an N-(sulfonatooxy)alkanimidothioic acid + D-glucopyranose (EC 3.2.1.147; RXN-18217)
   no enzyme is linked to this step in the database
4. an N-(sulfonatooxy)alkanimidothioic acid => a nitrile + sulfate + sulfur(0) + H+ (EC 4.8.1.5; RXN-8136)
   enzyme: epithiospecifier protein [Arabidopsis thaliana], encoded by ESP; activated by 2-sulfanylethan-1-ol, L-dithiothreitol; inhibited by desferrioxamine B, phosphate, EDTA
   enzyme: nitrile-specifier protein [Arabidopsis thaliana], encoded by AtNSP4 (AT3G16410), AtNSP5 (AT5G48180), AtNSP3 (AT3G16390), AtNSP1 (AT3G16400), AtNSP2 (AT2G33070); evidence: PMID 18987211. Note: Nitrile-specifier proteins (NSP) are independent of epithio-specifier proteins (ESP) in simple nitrile formation. There are five functional NSPs in the Arabidopsis genome. In vitro assay indicated that they act upon both aliphatic and aromatic glucosinolates. Indole glucosinolates were not tested in the study.
   enzyme: epithiospecifier protein [Arabidopsis thaliana], encoded by AT1G54040; evidence: PMID 11752388, 15845404. Note: An ESP cDNA from Arabidopsis thaliana, ecotype Columbia, was heterologously expressed in E. coli. The un-purified protein was then assayed in the presence of myrosinase. The Arabidopsis ESP catalyzes the conversion of alkenylglucosinolates to epithionitriles, whereas nonalkenylglucosinolates were converted to simple nitriles. The enzyme activity is not dependent on Fe2+, although Fe2+ can increase nitrile formation. Without Fe2+, the formation of epithionitriles was 75% of the maximum. 37% enzyme activity was retained in the presence of 1 mM EDTA. In another report, the recombinant ESP is ferrous ion dependent. The discrepancy of the observations is not clear. Ectopic expression of this cDNA in Col-5 background significantly changed the profile of glucosinolate hydrolysis products in this ecotype. The wild type Col-5 produces mostly isothiocynates, whereas the transformed plants produce significant amounts of nitriles. The ESP allele in ecotype Col, although has identical coding sequences as the functional Landsberg erecta allele, is naturally non-expressed in the Columbia background due to a deletion in the promotor region.
5. a glucosinolate + H2O => an N-(sulfonatooxy)alkanimidothioic acid + D-glucopyranose (EC 3.2.1.147; RXN-8134)
   enzyme: myrosinase [Arabidopsis thaliana], encoded by TGG5 (AT1G51470), TGG4 (AT1G47600)
   enzyme: myrosinase [Raphanus sativus], gene not recorded; activated by L-ascorbate; inhibited by sulfate (competitive)
   enzyme: myrosinase [Arabidopsis thaliana], encoded by TGG2 (AT5G25980), TGG1 (AT5G26000); evidence: PMID 16640593. Note: The Arabidopsis genome has a family of six myrosinase genes. Myrosinase function is only known for TGG1 and TGG2. TGG1 and TGG2 appear to be functionally redundant. Single mutation of either one of them does not show any difference from the wild type plants in glucosinolate breakdown, when induced by tissue damage. However, double mutant of TGG1 and TGG2 has undetectable myrosinase activity. The developmental decreases of glucosinolate during senescence and germination are independent of TGG1 and TGG2. The Arabidopsis TGG1 and TGG2 myrosinases are soluble proteins.
   enzyme: myrosinase [Crambe hispanica], gene not recorded; activated by L-ascorbate; evidence: PMID 12696966. Note: Unlike other myrosinases, the Crambe myrosinase has uncommon properties and behavior. It has a high molecular weight (470 kDa), composed of six identical subunits. It has a basic pI (8.1), whereas myrosinases from other sources have an acidic pI. When epimers progoitrin and epi-progoitrin were tested as substrates, the enzyme clearly showed high substrate specificity towards epi-progoitrin. The Crambe myrosinase is not ascorbate-dependent, but ascorbate increases the enzyme activity. When tested in the absence of ascorbate, the enzyme activity with epi-progoitrin is eight times higher than with progoitrin or sinigrin, whereas in the presence of ascorbate, the enzyme activity with epi-progoitrin is still 2-fold higher than with progoitrin. Without ascorbate, the Kms for epi-progoitrin, progoitrin, sinigrin are 240 uM, 140 uM and 170 uM, respectively. The optimum pH values for hydrolyzing epi-progoitrin, progoitrin, sinigrin are 6.5, 8.5 and 7.5, respectively.
6. an N-(sulfonatooxy)alkanimidothioic acid => an isothiocyanate + sulfate + H+ (RXN-8135; spontaneous)

Genes (11): ESP, AT1G54040, AtNSP4, AtNSP5, AtNSP3, AtNSP1, AtNSP2, TGG5, TGG2, TGG4, TGG1

Identifier: PWY-5267
Pathway class: Metabolic Clusters; Glucosinolate Activation
Expected taxonomic range: Brassicales
References: PMID 15860423, 16406306, 11752388, 16640593

Summary:
Glucosinolates are 1-thio-beta-D-glucosides. They are found prominently in the order Capparales, which includes cabbage, mustard, oilseed rape, broccoli, and the model plant Arabidopsis. In addition to be responsible for the typical sharp taste and odor of many glucosinolate-producing plants, glucosinolates play an important role in plant defense. In plant herbivore defense, glucosinolates are hydrolyzed and broken down to toxic compounds by the myrosinase system. Myrosinases are S-glycosidases. They are the only known S-glycosidases. Isothiocynate, automatically formed from the myrosinase product thiohydroximate-O-sulfate, is bioactive. It has been shown to have antimicrobial and insecticidal activities. In the presence of an epithiospecifier protein (ESP), thiohydroximate-O-sulfate is converted to bioactive nitrile or epithionitrile depends on the structure of the glucosinolate[PMID 11752388]. For alkenyl glucosinolates possessing a terminal alkene group, epithionitriles are formed, whereas simple nitriles are formed for other glucosinolates. In the absence of ESP, as in some Capparales species, isothiocynates are the only breakdown products[PMID 11752388]. Glucosinolates and myrosinases are stored in different compartments. Only upon tissue damage, such as feeding by herbivores, the two systems are brought into contact resulting in glucosinolate breakdown.
